bioallethrin
Aedes aegypti, Comparative Toxicogenomics Database, MeSH C018465

Interactions in context:
- PARA protein affects the susceptibility to bioallethrin (PMID 29064635)
